Reaction class: C1b-C1x:C6a+*-*+C1y:C5a-C1z; C5a-C1z:O5a+S2a+*+*+*-*+*+C1x+O2x+O2x:C1b-C1x
KEGG reaction class RC02923 (atom-type changes at the reaction centre, the different atoms and the matched atoms)

## Substrate-product pairs
- Malonyl-CoA / 6,8a-Seco-6,8a-deoxy-5-oxoavermectin ''2b'' aglycone
- Malonyl-CoA / 6,8a-Seco-6,8a-deoxy-5-oxoavermectin ''2a'' aglycone

## Reactions
- 2-Methylbutanoyl-CoA + 5 Methylmalonyl-CoA + 7 Malonyl-CoA + 9 NADPH + 9 H+ <=> 6,8a-Seco-6,8a-deoxy-5-oxoavermectin ''2a'' aglycone + 12 CO2 + 13 CoA + 5 H2O + 9 NADP+ (R06480)
- 2-Methylpropanoyl-CoA + 5 Methylmalonyl-CoA + 7 Malonyl-CoA + 9 NADPH + 9 H+ <=> 6,8a-Seco-6,8a-deoxy-5-oxoavermectin ''2b'' aglycone + 12 CO2 + 13 CoA + 5 H2O + 9 NADP+ (R06482)

## Orthologs
- avermectin polyketide synthase AveA1 (K14371)
- avermectin polyketide synthase AveA2 (K24567)
- avermectin polyketide synthase AveA3 (K24568)
- avermectin polyketide synthase AveA4 (K24569)
